MNXR169692: D-lactate dehydrogenase (quinone)

Reaction: (R)-lactate (MNXM1371362) + a quinone (MNXM740099) = pyruvate (MNXM23) + a quinol (MNXM56807)
Mass and charge balanced.
Compounds:
- (R)-lactate (MNXM1371362; chebi:16004), C3H5O3, charge -1, SMILES C[C@@H](O)C(=O)[O-]
- a quinone (MNXM740099; chebi:132124), C6O2*4, charge 0, SMILES [*]C1=C([*])C(=O)C([*])=C([*])C1=O
- pyruvate (MNXM23; chebi:15361), C3H3O3, charge -1, SMILES CC(=O)C(=O)[O-]
- a quinol (MNXM56807; chebi:24646), C6H2O2*4, charge 0, SMILES [*]C1=C([*])C(O)=C([*])C([*])=C1O
EC numbers: 1.1.5.12 (D-lactate dehydrogenase (quinone))

The same reaction in each source database:
- Rhea 51468: (R)-lactate + a quinone = a quinol + pyruvate
